# WD repeat-containing protein WRAP73
KEGG ortholog K25164
Symbol: WRAP73, WDR8

## Functional classification
KEGG Orthology (KO) > Brite Hierarchies > Protein families: genetic information processing > Chromosome and associated proteins
Chromosome and associated proteins > Eukaryotic type > Centrosome formation proteins > Other centriole associated proteins

## Genes in model organisms
Homo sapiens (human): WRAP73
Mus musculus (house mouse): Wrap73
Arabidopsis thaliana (thale cress): AT5G07590
Rattus norvegicus (rat): Wrap73
Danio rerio (zebrafish): wrap73
Schizosaccharomyces pombe (fission yeast): wdr8
Oryza sativa japonica (Japanese rice): 4349399

## Cross-references
COG: COG2319

## References
Koshizuka Y et al. Isolation, characterization, and mapping of the mouse and human WDR8 genes, members of a novel WD-repeat gene family. Genomics 72:252-9 (2001) PMID:11401440
